LAMP5 (Homo sapiens): relations recorded in Comparative Toxicogenomics Database

LAMP5 is affected by Arsenic Trioxide [PMID 26705709]; FREE Fe [PMID 20368581]; Iron [PMID 20368581]; N(alpha)-methyl-L-tryptophan [PMID 31054353]; aflatoxin B1 [PMID 27153756]; all-trans-retinoic acid [PMID 23724009, 33167477]; arsenite(3-) [PMID 23974009]; atrazine [PMID 22378314]; benzo[a]pyrene [PMID 27901495]; bis(2-ethylhexyl) phthalate [PMID 31163220]; methylmercury chloride [PMID 28001369]; perfluorooctanoic acid [PMID 36326898]; sulforaphane [PMID 26833863]; thapsigargin [PMID 22378314]; tunicamycin [PMID 22378314]; valproic acid [PMID 23179753, 24935251, 25979313].